Target: TOGARAM1
Organism: Homo sapiens
Identifier: Q9Y4F4
Protein name: TOG array regulator of axonemal microtubules protein 1

Regulation collected from pathway and interaction resources:
- E2F4 (Transcription factor E2F4) regulates transcription of TOGARAM1 [HTRIdb; PMID 17531812]
- FOXP3 (Forkhead box protein P3) regulates transcription of TOGARAM1 [HTRIdb; PMID 20554955]

Intercellular roles and location: intracellular